# Ornithine carbamoyltransferase (gene ARGF, UniProt Q01325, HMDBP12465); also called OTCase

Organism: Neisseria meningitidis
EC: 2.1.3.3
Specific function: Reversibly catalyzes the transfer of the carbamoyl group from carbamoyl phosphate (CP) to the N(epsilon) atom of ornithine (ORN) to produce L-citrulline.
Domains: OTCace (PF00185), OTCace_N (PF02729)

## Pathways
L-arginine biosynthesis; L-arginine degradation via ADI pathway

## Associated metabolites
Carbamoyl

## Gene Ontology
Biological process: arginine biosynthetic process; arginine catabolic process to ornithine
Cellular component: cytoplasm
Molecular function: amino acid binding; ornithine carbamoyltransferase activity

## References
PMID 1406254, PMID 10368955